Regulator: SMAD5 (SMAD family member 5)
Species: Homo sapiens
Database: CollecTRI2
Regulator class: DNA-binding transcription factor
Content: signed links from curated resources and from text mining of abstracts (ExTRI2); counts in brackets are statements of an increase or a decrease

Activated targets (41):
- AKT2 (AKT serine/threonine kinase 2): ExTRI2, GEREDB, NTNU Curated; PMID 20079400
- ALPL (alkaline phosphatase, biomineralization associated): GEREDB; PMID 11477103
- BAMBI (BMP and activin membrane bound inhibitor): ExTRI2; PMID 28578012
- BGLAP (bone gamma-carboxyglutamate protein): ExTRI2, GEREDB (3 up, 0 down); PMID 12082094, 12151083, 9442019
- CDKN1A (cyclin dependent kinase inhibitor 1A): ExTRI2, GEREDB (2 up, 1 down); PMID 19819988, 15878335, 24136167, 21050181
- CDKN2A (cyclin dependent kinase inhibitor 2A): ExTRI2; PMID 21050181
- CDKN2B (cyclin dependent kinase inhibitor 2B): ExTRI2; PMID 24136167
- CENPA (centromere protein A): ExTRI2; PMID 29885455
- DLX3 (distal-less homeobox 3): ExTRI2, NTNU Curated (8 up, 0 down); PMID 24647893
- DSG4 (desmoglein 4): ExTRI2, NTNU Curated; PMID 18692037
- DSPP (dentin sialophosphoprotein): TFactS; PMID 20843790
- ENG (endoglin): ExTRI2; PMID 25393508
- EXO1 (exonuclease 1): ExTRI2; PMID 29885455
- GADD45G (growth arrest and DNA damage inducible gamma): SIGNOR (2 up, 0 down); PMID 22219353
- GATA3 (GATA binding protein 3): SIGNOR (2 up, 0 down); PMID 22219353
- HAMP (hepcidin antimicrobial peptide): ExTRI2 (7 up, 0 down); PMID 28438754, 26735394, 27483343, 25393508, 34161397, 32012242
- HAND1 (heart and neural crest derivatives expressed 1): SIGNOR (2 up, 0 down); PMID 22219353
- HEY1 (hes related family bHLH transcription factor with YRPW motif 1): TFactS; PMID 14739937
- HK2 (hexokinase 2): ExTRI2; PMID 33791154
- HMOX1 (heme oxygenase 1): ExTRI2, GEREDB (2 up, 0 down); PMID 19245827
- ID1 (inhibitor of DNA binding 1): ExTRI2, TFactS (4 up, 0 down); PMID 20522807, 17376778, 31916318, 25393508, 34161397, 31778583
- ID2 (inhibitor of DNA binding 2): ExTRI2, TFactS (2 up, 0 down); PMID 20674548, 31539631
- ID3 (inhibitor of DNA binding 3): ExTRI2, TFactS, NTNU Curated, DoRothEA_A (5 up, 1 down); PMID 21056086, 18372118, 21975932, 26135667, 35599595
- IL10 (interleukin 10): ExTRI2; PMID 23633487
- KLF1 (KLF transcription factor 1): ExTRI2, NTNU Curated (2 up, 0 down); PMID 22705548, 18448565
- NCAPG (non-SMC condensin I complex subunit G): ExTRI2; PMID 29885455
- NT5E (5'-nucleotidase ecto): ExTRI2 (2 up, 0 down); PMID 32345959
- PFKFB3 (6-phosphofructo-2-kinase/fructose-2,6-biphosphatase 3): ExTRI2; PMID 33791154
- PKM (pyruvate kinase M1/2): ExTRI2; PMID 33791154
- RUNX2 (RUNX family transcription factor 2): ExTRI2, GEREDB (5 up, 0 down); PMID 12151083, 32271402, 20851880, 29192241, 23675491
- SATB2 (SATB homeobox 2): SIGNOR (2 up, 0 down); PMID 22219353
- SERPINE1 (serpin family E member 1): ExTRI2 (2 up, 0 down); PMID 37766993, 15047707
- SLTM (SAFB like transcription modulator): ExTRI2; PMID 35685460
- SMAD6 (SMAD family member 6): ExTRI2, SIGNOR, GEREDB (4 up, 1 down); PMID 22219353, 10692396, 16436528, 15047707, 22705548
- SMAD7 (SMAD family member 7): ExTRI2, GEREDB (2 up, 0 down); PMID 16436528, 11527422, 34161397
- SNAI1 (snail family transcriptional repressor 1): ExTRI2 (2 up, 0 down); PMID 31004656, 25393508
- SP7 (Sp7 transcription factor): ExTRI2, GEREDB (2 up, 0 down); PMID 20872216, 23675491
- SPP1 (secreted phosphoprotein 1): ExTRI2; PMID 32271402
- TBX2 (T-box transcription factor 2): ExTRI2; PMID 19661464
- TNFSF11 (TNF superfamily member 11): ExTRI2; PMID 22966907
- TWIST1 (twist family bHLH transcription factor 1): ExTRI2; PMID 31004656

Repressed targets (23):
- WNT2 (Wnt family member 2): ExTRI2; PMID 35170385
- PTGS1 (prostaglandin-endoperoxide synthase 1): ExTRI2 (0 up, 2 down); PMID 33043005
- BMP2 (bone morphogenetic protein 2): ExTRI2, NTNU Curated (3 up, 1 down); PMID 12084724, 16887830
- INPPL1 (inositol polyphosphate phosphatase like 1): ExTRI2; PMID 20079400
- CDH1 (cadherin 1): ExTRI2 (0 up, 2 down); PMID 34104086, 21212325, 23716395
- TP53 (tumor protein p53): ExTRI2, GEREDB; PMID 15878335
- PTX3 (pentraxin 3): ExTRI2; PMID 35429060
- PDGFA (platelet derived growth factor subunit A): ExTRI2, NTNU Curated (0 up, 2 down); PMID 22964636
- FGF8 (fibroblast growth factor 8): ExTRI2; PMID 22240098
- CCN2 (cellular communication network factor 2): ExTRI2; PMID 22099397
- BMP4 (bone morphogenetic protein 4): ExTRI2; PMID 16887830
- NODAL (nodal growth differentiation factor): ExTRI2 (0 up, 3 down); PMID 22912414, 10677256
- FASLG (Fas ligand): ExTRI2, GOA (0 up, 2 down); PMID 26400397
- CASP3 (caspase 3): ExTRI2, GOA (0 up, 3 down); PMID 15878335, 26400397
- GDNF (glial cell derived neurotrophic factor): ExTRI2; PMID 29750278
- CTNNB1 (catenin beta 1): ExTRI2; PMID 35170385
- BIRC5 (baculoviral IAP repeat containing 5): GEREDB; PMID 16618753
- CASP8 (caspase 8): GOA
- FAS (Fas cell surface death receptor): ExTRI2, GOA (0 up, 2 down); PMID 26400397
- MYOG (myogenin): ExTRI2 (0 up, 3 down); PMID 9299554
- CDH5 (cadherin 5): ExTRI2; PMID 27995357
- MIR1270 (microRNA 1270): ExTRI2; PMID 37674252
- VEGFA (vascular endothelial growth factor A): ExTRI2, GEREDB, NTNU Curated (0 up, 3 down); PMID 15721310, 22964636

Targets with no sign in the literature, given a positive sign by the database's default rules (18):
- ALPP (alkaline phosphatase, placental): ExTRI2; PMID 32271402
- BCAT1 (branched chain amino acid transaminase 1): ExTRI2; PMID 32694827
- CDKN1B (cyclin dependent kinase inhibitor 1B): GEREDB; PMID 19819988
- CLDN1 (claudin 1): ExTRI2; PMID 21212325
- CLDN2 (claudin 2): ExTRI2; PMID 21212325
- CSF1 (colony stimulating factor 1): NTNU Curated; PMID 16707491
- ESR1 (estrogen receptor 1): ExTRI2; PMID 25165122
- GATA2 (GATA binding protein 2): GEREDB; PMID 17183467
- GDF5 (growth differentiation factor 5): ExTRI2; PMID 30258285
- LEFTY1 (left-right determination factor 1): ExTRI2; PMID 10677256
- LEFTY2 (left-right determination factor 2): ExTRI2; PMID 10677256
- PITX2 (paired like homeodomain 2): ExTRI2; PMID 10677256
- PPARG (peroxisome proliferator activated receptor gamma): NTNU Curated; PMID 23071089
- SACK1G (scaffolding CK1 anchoring protein G): ExTRI2; PMID 34610961
- SERPINI1 (serpin family I member 1): ExTRI2; PMID 18796535
- SMAD5-AS1 (SMAD5 antisense RNA 1): ExTRI2; PMID 10049768
- SST (somatostatin): ExTRI2; PMID 30258285
- TIMP3 (TIMP metallopeptidase inhibitor 3): ExTRI2; PMID 37766993
